Relations of Homo sapiens AAK1 in Comparative Toxicogenomics Database, through Pathway Commons
Gene-to-gene relations here were derived automatically, often by joining two papers through a shared chemical. They need not mean that one gene acts on the other.

AAK1 has its expression controlled by NOG [PMID 27188386]; THY1-AS1 [PMID 33656867].
AAK1 has its state changed by OGA.
AAK1 is affected by 2,2',4,4'-Tetrabromodiphenyl ether [PMID 31675489]; 2,4,6-tribromophenol [PMID 31675489]; 2,4-dibromophenyl 2,4,6-tribromophenyl ether [PMID 31675489]; 3,3',5,5'-tetrabromobisphenol A [PMID 31675489]; Aflatoxin B2 alpha [PMID 30157460]; Arsenic [PMID 32525701]; CGP 52608 [PMID 28238834]; FR900359 [PMID 37730182]; Glyphosate [PMID 28711546]; aflatoxin B1 [PMID 27153756, 30157460]; baricitinib [PMID 32113509]; bis(2-chloroethyl) sulfide [PMID 19845377]; bisphenol A [PMID 25181051, 30903817, 31601247, 31675489]; cadmium atom [PMID 35301059]; caffeine [PMID 35688186]; carbamazepine [PMID 25979313]; copper(II) sulfate [PMID 19549813]; coumarin [PMID 35688186]; cyclosporin A [PMID 25562108]; decabromodiphenyl ether [PMID 31675489]; dicrotophos [PMID 28302478]; dorsomorphin [PMID 27188386]; entinostat [PMID 26272509, 27188386]; enzyme inhibitor [PMID 23301498]; ethyl methanesulfonate [PMID 23649840].
AAK1 is affected by folic acid [PMID 21867686]; formaldehyde [PMID 23649840]; fulvestrant [PMID 31601247]; ivermectin [PMID 32959892]; methyl methanesulfonate [PMID 23649840]; paracetamol [PMID 21420995, 29067470]; perfluorooctanoic acid [PMID 26879310, 36326898]; phenylmercury acetate [PMID 26272509, 27188386]; sunitinib [PMID 31533062]; trichostatin A [PMID 24935251, 26272509, 27188386]; urethane [PMID 28818685]; valproic acid [PMID 23179753, 25979313, 26272509, 27188386, 28001369]; vorinostat [PMID 27188386].
AAK1 is in a complex with RORA.